Protoporphyrin-IX biosynthesis in Corynebacterium urealyticum (strain ATCC 43042 / DSM 7109)

Class: Porphyrin-containing compound metabolism

Sub-pathway: 5-aminolevulinate from L-glutamyl-tRNA(Glu)
Step 1 of 2: Glutamyl-tRNA reductase, gene hemA (cu0224), UniProt B1VEJ5, EC 1.2.1.70
  (S)-4-amino-5-oxopentanoate + tRNA(Glu) + NADP(+) = L-glutamyl-tRNA(Glu) + NADPH + H(+) [RHEA:12344]
  Function: Catalyzes the NADPH-dependent reduction of glutamyl-tRNA(Glu) to glutamate 1-semialdehyde (GSA).
  Evidence for the pathway: by sequence model
Step 2 of 2: Glutamate-1-semialdehyde 2,1-aminomutase, gene hemL (cu0232), UniProt B1VEK3, EC 5.4.3.8
  (S)-4-amino-5-oxopentanoate = 5-aminolevulinate [RHEA:14265]
  Cofactors: pyridoxal 5'-phosphate
  Location: Cytoplasm
  Evidence for the pathway: by sequence model
